Candidate Homo sapiens genes, from OCR of the figure and alias matching: CGAS, TBK1, IRF3, IRF7

Caption: The regulatory network of the canonical cGAS-STING signaling pathway
Paper: Genome-wide association study and transcriptomic analysis reveal the crucial role of sting1 in resistance to visceral white-nodules disease in Larimichthys polyactis
. Jiajie Zhu, et al. Front Immunol. 2025;16(NA). PMC12066304, F9
Pathway figure: Genome-wide association study and transcriptomic analysis reveal the crucial role of sting1 in resistance to visceral white-nodules disease in Larimichthys polyactis
